Organism: Homo sapiens

Regulation collected from pathway and interaction resources:
- FURIN (Furin) acts on [this gene product] [HPRD, HPRD-phos; PMID 12006600, 12058067]
- AR (Androgen receptor) regulates transcription of [this gene product] [HTRIdb; PMID 20610535]
- FOXP3 (Forkhead box protein P3) regulates transcription of [this gene product] [HTRIdb; PMID 20554955]
- NOTCH1 (Neurogenic locus notch homolog protein 1) induces transcription of [this gene product] [SIGNOR, TFactS; PMID 10933396]
- RBPJ (Recombining binding protein suppressor of hairless) induces transcription of [this gene product] [ReMap, TFactS, DoRothEA confidence D; PMID 10933396]
- hsa-miR-206 targets the mRNA of [this gene product] [miRTarBase; PMID 32129700]
- hsa-miR-7973 targets the mRNA of [this gene product] [miRTarBase; PMID 32042028]
- Cleavage at Arg203 by FURIN [HPRD; PMID 12006600, 12058067]
- Binding partners, no direction known: ABI2 [Lit-BM-17, SPIKE; PMID 12463424]; COPB1 [HPRD, SPIKE; PMID 12463424, 16713569]

Intercellular roles and location: cell surface, cell surface enzyme, ecm regulator, intracellular, plasma membrane transmembrane, receptor, transmembrane

Target: ADAM19
Identifier: Q9H013
Protein name: Disintegrin and metalloproteinase domain-containing protein 19